# Cleavage and polyadenylation specificity factor subunit 5 (gene NUDT21, UniProt Q3ZCA2, BMDBP02090)

Organism: Bos taurus
Type: enzyme
General function: Involved in hydrolase activity
Specific function: Component of the cleavage factor Im (CFIm) complex that functions as an activator of the pre-mRNA 3'-end cleavage and polyadenylation processing required for the maturation of pre-mRNA into functional mRNAs. CFIm contributes to the recruitment of multiprotein complexes on specific sequences on the pre-mRNA 3'-end, so called cleavage and polyadenylation signals (pA signals). Most pre-mRNAs contain multiple pA signals, resulting in alternative cleavage and polyadenylation (APA) producing mRNAs with variable 3'-end formation. The CFIm complex acts as a key regulator of cleavage and polyadenylation site choice during APA through its binding to 5'-UGUA-3' elements localized in the 3'-untranslated region (UTR) for a huge number of pre-mRNAs. NUDT21/CPSF5 activates indirectly the mRNA 3'-processing machinery by recruiting CPSF6 and/or CPSF7. Binds to 5'-UGUA-3' elements localized upstream of pA signals that act as enhancers of pre-mRNA 3'-end processing. The homodimer mediates simultaneous sequence-specific recognition of two 5'-UGUA-3' elements within the pre-mRNA. Plays a role in somatic cell fate transitions and pluripotency by regulating widespread changes in gene expression through an APA-dependent function. Binds to chromatin. Binds to, but does not hydrolyze mono- and di-adenosine nucleotides.

## Associated metabolites
Adenosine